A mathematical model

Component Hatakeyama_MAPK_Cascade
  values: Akt_PIP_zero = 0 nM, Akt_PIPP_zero = 0 nM

This is A computational model on the modulation of mitogen-activated protein kinase (MAPK) and Akt pathways in heregulin-induced ErbB signalling (CellML model, repository JANNA17/MASTER2026).

Publication: PMID 12691603

This version of the model has been checked in COR and OpenCell and it runs to replicate the published results. The units have been checked and they are consistent.
ABSTRACT: ErbB tyrosine kinase receptors mediate mitogenic signal cascade by binding a variety of ligands and recruiting the different cassettes of adaptor proteins. In the present study, we examined heregulin (HRG)-induced signal transduction of ErbB4 receptor and found that the phosphatidylinositol 3'-kinase (PI3K)-Akt pathway negatively regulated the extracellular signal-regulated kinase (ERK) cascade by phosphorylating Raf-1 on Ser(259). As the time-course kinetics of Akt and ERK activities seemed to be transient and complex, we constructed a mathematical simulation model for HRG-induced ErbB4 receptor signalling to explain the dynamics of the regulation mechanism in this signal transduction cascade. The model reflected well the experimental results observed in HRG-induced ErbB4 cells and in other modes of growth hormone-induced cell signalling that involve Raf-Akt cross-talk. The model suggested that HRG signalling is regulated by protein phosphatase 2A as well as Raf-Akt cross-talk, and protein phosphatase 2A modulates the kinase activity in both the PI3K-Akt and MAPK (mitogen-activated protein kinase) pathways.
The original paper reference is cited below:
A computational model on the modulation of mitogen-activated protein kinase (MAPK) and Akt pathways in heregulin-induced ErbB signalling, Mariko Hatakeyama, Shuhei Kimura, Takashi Naka, Takuji Kawasaki, Noriko Yumoto, Mio Ichikawa, Jae-Hoon Kim, Kazuki Saito, Mihoro Saeki, Mikako Shirouzu, Shigeyuki Yokoyama, and Akihiko Konagaya, 2003, The Biochemical Journal, 373, 451-463. PubMed ID: 12691603